2,5-di-tert-butylhydroquinone
organism not stated, Comparative Toxicogenomics Database, MeSH C019359

Effects on cell and tissue processes:
- 2,5-di-tert-butylhydroquinone affects negative regulation of calcium ion transport (PMID 23898810)
